RTF1 (SGD:S000003213)
Organism: Saccharomyces cerevisiae S288C
Type: Gene Ontology causal activity model

Annotated activities:
- RTF1 has RNA binding [PMID 20732871]
- RTF1 has RNA polymerase II C-terminal domain phosphoserine binding [PMID 22796944]
- RTF1 acts in transcription elongation by RNA polymerase II [PMID 11927560]
- RTF1 acts in meiotic DNA double-strand break formation [PMID 32290544]
- RTF1 acts in snoRNA transcription by RNA polymerase II [PMID 16246725]
- RTF1 acts in global genome nucleotide-excision repair [PMID 21737840]
- RTF1 acts in sno(s)RNA 3'-end processing [PMID 16246725]
- RTF1 acts in DNA-templated transcription termination (part of sno(s)RNA transcription) [PMID 23109428]
- RTF1 acts in positive regulation of transcription elongation by RNA polymerase II [PMID 14710186]
- RTF1 acts in regulation of transcription-coupled nucleotide-excision repair [PMID 21737840]
- RTF1 acts in regulation of transcription by RNA polymerase II [PMID 11884586]
- RTF1 acts in positive regulation of transcription elongation by RNA polymerase I [PMID 20299458]
- RTF1 acts in mRNA 3'-end processing [PMID 15149594]
- RTF1 acts in negative regulation of transcription by RNA polymerase II [PMID 15180994]
Other statements:
- RTF1 (located in euchromatin) [PMID 12682017]
- RTF1 (located in nucleus) [PMID 15643076]
- RTF1 (part of Cdc73/Paf1 complex) [PMID 11927560]